# dethiobiotin synthase
EC 6.3.3.3
Class: Ligases > Forming carbon-nitrogen bonds > Cyclo-ligases
Systematic name: 7,8-diaminononanoate:carbon-dioxide cyclo-ligase (ADP-forming)
Also called: desthiobiotin synthase

Reaction:
* ATP + 7,8-diaminononanoate + CO2 = ADP + phosphate + dethiobiotin

Reactions in KEGG:
* 7,8-Diaminononanoate + CO2 <=> 8-Amino-7-(carboxyamino)nonanoate (R12933)
* 8-Amino-7-(carboxyamino)nonanoate + ATP <=> Dethiobiotin + ADP + Orthophosphate (R12934)
* ATP + 7,8-Diaminononanoate + CO2 <=> ADP + Orthophosphate + Dethiobiotin (R03182)

Substrates:
* ATP; 7,8-diaminononanoate; CO2

Products:
* ADP; phosphate; dethiobiotin

Pathways:
* Biotin metabolism (map00780)
* Metabolic pathways (map01100)

Comment:
* CTP has half the activity of ATP.

Orthologs:
* dethiobiotin synthetase (bioD, K01935): budding yeast BIO4; E. coli bioD, bidA
* bifunctional dethiobiotin synthetase / spermidine---8-amino-7-oxononanoate transaminase (BIO3-BIO1, K19562): Arabidopsis BIO1

History:
* EC 6.3.3.3 created 1976

References:
* Krell K and Eisenberg MA. The purification and properties of dethiobiotin synthetase. J Biol Chem 245:6558-66 (1970) PMID:4921568
* Yang H-C et al. Synthesis of biotin vitamers from biotin diaminocarboxylic acid or 7,8-diaminopelargonic acid by a purified enzyme of Pseudomonas graveolens. Agric Biol Chem 34:1748-1750 (1970)
